Pathway figure: Insulin signaling pathway and relevant mechanisms implicated in AD
Paper: Metabolism: A Novel Shared Link between Diabetes Mellitus and Alzheimer's Disease. Yanan Sun, et al. J Diabetes Res. 2020;2020:4981814. PMC7011481, F1

Caption: Overview of the insulin signaling pathway and relevant mechanisms implicated in AD. (a) Tyrosine phosphorylation of insulin receptor substrates (IRS) allows the association of IRSs with the regulatory subunit of phosphoinositide 3-kinase (PI3K). The PI3K/AKT signaling pathway deactivates glycogen synthase kinase 3 (GSK-3), leading to the activation of glycogen synthase (GYS) and thus glycogen synthesis. In addition, the PI3K/AKT signaling pathway can affect protein synthesis/metabolism and clearance of Aβ by activating the mTOR pathway. (b) The insulin/insulin signaling pathway can promote glucose transportation by regulating GLUT, and high levels of glucose can lead to Aβ deposition. (c) Disordered glucose metabolism leads to ROS/RNS formation and decreased ATP production, which is the main manifestation of oxidative stress. Mitochondrial dysfunction can lead to impaired cellular energy production and reduction in insulin secretion and sensitivity. (d) Impaired insulin signaling pathway, Aβ deposition, and mitochondrial dysfunction promote each other to form a vicious circle.
